Text mining of the figure suggests these Homo sapiens genes: DKK1, LRP4, LRP5, LRP6

Caption: Wnt pathway, sclerostin, and DKK1; effects of monoclonal antibodies on bone.(a) Scl and DKK1 bind Wnt coreceptors LRP5/6 to inhibit Wnt binding and signaling to decrease bone formation. Scl and DKK1 bind the first β-sheet of LRP5 and LRP6 to inhibit Wnt-1 signaling. DKK1 also binds the third β-sheet to inhibit Wnt-3a signaling. DKK1 and Scl can also utilize coreceptors, such as Kremen-1 or -2 receptors, to augment Wnt inhibitory activity resulting in the internalization of the complex. (b) Scl-Ab and DKK1-Ab prevent the interaction of these molecules with LRP5 and LRP6, thereby allowing Wnt-1 and Wnt-3a to bind the first and third β-sheet of LRP5/6, respectively. Actions of these antibodies on bone are summaries. Wnt proteins (either Wnt-1 or Wnt-3a) form a complex with FRZ receptors and LRP5/6 to transduce an intracellular signal leading to increased bone formation. (For an in-depth review see ). DKK1, Dickkopf-related protein 1; DKK1-Ab, Dickkopf-1 antibody; FRZ, frizzled; LRP, lipoprotein receptor-related protein; Scl, sclerostin; Scl-Ab, sclerostin antibody.
Paper: The osteocyte as a therapeutic target in the treatment of osteoporosis. Gaël Y. Rochefort. Ther Adv Musculoskelet Dis. 2014 Jun;6(3):79-91. PMC4040939, F2
Pathway figure: Wnt pathway, sclerostin, and DKK1; effects of monoclonal antibodies on bone.(a) Scl and DKK1 bind Wnt coreceptors LRP5/6 to inhibit Wnt binding and signaling to decrease bone formation
